A KEGG ortholog group

Functional classification:
* KEGG Orthology (KO) > Not Included in Pathway or Brite > Unclassified: metabolism > Enzymes with EC numbers
* Enzymes > 1. Oxidoreductases > 1.1  Acting on the CH-OH group of donors > 1.1.3  With oxygen as acceptor > 1.1.3.49  this ortholog

The ortholog described above: (R)-mandelonitrile oxidase
KEGG ortholog K21270
Symbol: ChuaMOX
EC: 1.1.3.49

References:
* Ishida Y et al. A sacrificial millipede altruistically protects its swarm using a drone blood enzyme, mandelonitrile oxidase. Sci Rep 6:26998 (2016) doi:10.1038/srep26998
